MNXR136050: Fatty acid oxidation

Reaction: 7 NADH (MNXM10) + 8 acetyl-CoA (MNXM1104266) + NADP(+) (MNXM5) + 7 H2O2 (MNXM732620) = hexadecenoyl-CoA (MNXM56353) + 7 CoA (MNXM727276) + 7 O2 (MNXM735438) + NADPH (MNXM738702) + 7 NAD(+) (MNXM8) + 7 H2O (WATER)
Not balanced or not checked.
Compounds:
- NADH (MNXM10; chebi:57945), C21H27N7O14P2, charge -2, SMILES NC(=O)C1=CN([C@@H]2O[C@H](COP(=O)([O-])OP(=O)([O-])OC[C@H]3O[C@@H](N4C=NC5=C4N=CN=C5N)[C@H](O)[C@@H]3O)[C@@H](O)[C@H]2O)C=CC1
- acetyl-CoA (MNXM1104266; chebi:57288), C23H34N7O17P3S, charge -4, SMILES CC(=O)SCCNC(=O)CCNC(=O)[C@H](O)C(C)(C)COP(=O)([O-])OP(=O)([O-])OC[C@H]1O[C@@H](N2C=NC3=C2N=CN=C3N)[C@H](O)[C@@H]1OP(=O)([O-])[O-]
- NADP(+) (MNXM5; chebi:58349), C21H25N7O17P3, charge -3, SMILES NC(=O)C1=CC=C[N+]([C@@H]2O[C@H](COP(=O)([O-])OP(=O)([O-])OC[C@H]3O[C@@H](N4C=NC5=C4N=CN=C5N)[C@H](OP(=O)([O-])[O-])[C@@H]3O)[C@@H](O)[C@H]2O)=C1
- H2O2 (MNXM732620; chebi:16240), H2O2, charge 0, SMILES [H]OO[H]
- hexadecenoyl-CoA (MNXM56353; chebi:24549)
- CoA (MNXM727276; chebi:57287), C21H32N7O16P3S, charge -4, SMILES CC(C)(COP(=O)([O-])OP(=O)([O-])OC[C@H]1O[C@@H](N2C=NC3=C2N=CN=C3N)[C@H](O)[C@@H]1OP(=O)([O-])[O-])[C@@H](O)C(=O)NCCC(=O)NCCS
- O2 (MNXM735438; chebi:15379), O2, charge 0, SMILES O=O
- NADPH (MNXM738702; chebi:57783), C21H26N7O17P3, charge -4, SMILES NC(=O)C1=CN([C@@H]2O[C@H](COP(=O)([O-])OP(=O)([O-])OC[C@H]3O[C@@H](N4C=NC5=C4N=CN=C5N)[C@H](OP(=O)([O-])[O-])[C@@H]3O)[C@@H](O)[C@H]2O)C=CC1
- NAD(+) (MNXM8; chebi:57540), C21H26N7O14P2, charge -1, SMILES NC(=O)C1=CC=C[N+]([C@@H]2O[C@H](COP(=O)([O-])OP(=O)([O-])OC[C@H]3O[C@@H](N4C=NC5=C4N=CN=C5N)[C@H](O)[C@@H]3O)[C@@H](O)[C@H]2O)=C1
- H2O (WATER; mnx:WATER), H2O, charge 0, SMILES [H]O[H]

The same reaction in each source database:
- ModelSEED rxn09470 (Fatty acid oxidation; FAO161p_even; Fatty acid oxidation (double bond on even num. carbon)): 7 H2O + 7 NAD + NADPH + 7 O2 + 7 CoA + Hexadecenoyl-CoA = 7 NADH + NADP + 8 Acetyl-CoA + 7 H2O2 + 7 H+
